Relations of Homo sapiens PPWD1 in Comparative Toxicogenomics Database, through Pathway Commons
This database curates links between chemicals and genes. Its gene-to-gene pairs are inferred by rule, often only because both genes are linked to the same chemical, so the cited papers may not show a direct effect.

PPWD1 has its state changed by AQP7 [PMID 11972053, 32406909]; AQP9 [PMID 11972053, 19341753, 32406909]; AS3MT [PMID 28537708, 32406909]; CTSL [PMID 23968587, 32406909]; GSTO1 [PMID 16930657, 32406909]; PNP [PMID 12928150, 19248796, 32406909]; SLCO1B1 [PMID 16479312, 32406909].
PPWD1 is affected by (-)-epigallocatechin 3-gallate [PMID 22079256]; 1-chloro-2,4-dinitrobenzene; CGP 52608 [PMID 28238834]; Resveratrol [PMID 23557933]; arsenite(3-) [PMID 32406909]; benzo[a]pyrene diol epoxide I [PMID 19150397, 20382639]; butan-1-ol [PMID 29432896]; dicrotophos [PMID 28302478]; ethanol [PMID 29432896]; isobutanol [PMID 29432896]; lead(0) [PMID 28903495]; leflunomide [PMID 28988120]; methyl methanesulfonate [PMID 23649840]; perfluorooctane-1-sulfonic acid [PMID 27153767]; potassium chromate [PMID 22079256]; quercetin [PMID 21632981]; sodium arsenite [PMID 22714537]; valproic acid [PMID 17963808, 23179753, 25979313].
PPWD1 is in a complex with G3BP1; RORA.